Automatic matches of the figure's words to Homo sapiens gene names (unchecked): GC, REM2, SRC, RHO, BDNF

Caption: Overview of pharmacological targets and signaling cascades proposed to be important in mediating synaptic plasticity underlying extinction. The formation of extinction memories requires an intricate regulatory network of signal transduction and gene transcription and translation, leading to a complex pattern of intracellular changes and long-term structural changes. Various pre- and postsynaptic membrane receptors including ionotropic and metabotropic glutamate receptors, cannabinoid receptors, 5-HT, and dopamine receptors have been shown to be important targets. Main downstream mechanisms include calcium entry through NMDAR and VGCC in concert with AMPA receptors initiating synaptic plasticity via calcium-dependent protein kinases (e.g. PKA, PKC, PKM and CamKII, phosphatases (e.g. calcineurin) and activation of the ERK/MAPK pathway. Subsequent interaction with transcription factors, such as CREB and Zif268 within the nucleus results in a wide range of newly synthesized proteins, such as BDNF important for synaptic plasticity including LTP formation. BDNF activated TrkB receptors further regulate the ERK/MAPK pathway. Finally, epigenetic modifications are important in translating neurotransmitter/neuromodulator signaling activity generated at the synapse into activation/repression of the desired genomic response in the cell nucleus. As outlined in the text, boosting these synaptic plasticity mechanisms by pharmacological means may constitute the establishment of novel drug targets to promote fear extinction.
Paper: Pharmacology of cognitive enhancers for exposure-based therapy of fear, anxiety and trauma-related disorders. N. Singewald, et al. Pharmacol Ther. 2015 May;149:150-190. PMC4380664, F3
Pathway figure: Pharmacological targets and signaling cascades proposed to be important in mediating synaptic plasticity underlying extinction
